thiocoraline biosynthesis (MetaCyc pathway)

6 reactions in ModelSEED biochemistry, ordered through shared intermediates.

1. ATP + 3-Hydroxyquinaldic acid => PPi + 3-hydroxyquinaldate adenylate
  unnamed reaction, rxn42858
2. ACP + 3-hydroxyquinaldate adenylate <=> AMP + H+ + 3-hydroxyquinaldyl-ACP
  unnamed reaction, rxn43328
3. 2 ATP + Glycine + L-Cysteine + 3-hydroxyquinaldyl-ACP <=> 2 PPi + 2 AMP + H+ + HQA-D-Cys-Gly-NRPS
  unnamed reaction, rxn45607
4. 4 ATP + 4 S-Adenosyl-L-methionine + 4 L-Cysteine + 2 HQA-D-Cys-Gly-NRPS <=> 4 PPi + 4 AMP + 8 H+ + 2 ACP + S-demethyl-thiocoraline dithiol
  unnamed reaction, rxn46406
5. 2 S-Adenosyl-L-methionine + S-demethyl-thiocoraline dithiol <=> 2 S-Adenosyl-homocysteine + 2 H+ + thiocoraline dithiol
  unnamed reaction, rxn47682
6. O2 + thiocoraline dithiol <=> H2O2 + thiocoraline
  unnamed reaction, rxn45971

Classes: Antibiotic Biosynthesis; Secondary Metabolite Biosynthesis